iECBD_1354: Anaplerotic Reactions
Organism: Escherichia coli 'BL21-Gold(DE3)pLysS AG'
8 reactions and 10 genes.

reaction | equation | compartment | EC | gene rule | PMID
Isocitrate lyase | Isocitrate → Glyoxylate + Succinate | cytosol | 4.1.3.1 | ECBD_4022 | -
Malate synthase | Acetyl-CoA + Glyoxylate + H2O → CoA + H+ + L-Malate | cytosol | 2.3.3.9 | ECBD_4023 or ECBD_0763 | -
Malic enzyme (NADP) | L-Malate + NADP+ → CO2 + NADPH + Pyruvate | cytosol | 1.1.1.40 | ECBD_1227 | -
Malic enzyme (NAD) | L-Malate + NAD+ → CO2 + NADH + Pyruvate | cytosol | 1.1.1.38, 1.1.1.39 | ECBD_2160 | -
Inorganic triphosphatase | H2O + Inorganic triphosphate → H+ + Phosphate + Diphosphate | cytosol | 3.6.1.25 | ECBD_1186 or ECBD_0980 | -
Inorganic diphosphatase | H2O + Diphosphate → H+ + 2 Phosphate | cytosol | 3.6.1.1 | ECBD_0980 or ECBD_3807 or ECBD_1186 | -
Phosphoenolpyruvate carboxylase | CO2 + H2O + Phosphoenolpyruvate → H+ + Oxaloacetate + Phosphate | cytosol | 4.1.1.31 | ECBD_4068 | -
Phosphoenolpyruvate carboxykinase | ATP + Oxaloacetate → ADP + CO2 + Phosphoenolpyruvate | cytosol | 4.1.1.49 | ECBD_0342 | -

Genes: ECBD_4022, ECBD_4023, ECBD_0763, ECBD_1227, ECBD_2160, ECBD_1186, ECBD_0980, ECBD_4068, ECBD_0342, ECBD_3807